ortho-methoxyphenolase
KEGG ortholog K28378
Symbol: PPO7
EC: 1.14.18.13

Functional classification:
* KEGG Orthology (KO) > Not Included in Pathway or Brite > Unclassified: metabolism > Enzymes with EC numbers
* Enzymes > 1. Oxidoreductases > 1.14  Acting on paired donors, with incorporation or reduction of molecular oxygen > 1.14.18  With another compound as one donor, and incorporation of one atom of oxygen into the other donor > 1.14.18.13  ortho-methoxyphenolase

References:
* Frommhagen M et al. Boosting LPMO-driven lignocellulose degradation by polyphenol oxidase-activated lignin building blocks. Biotechnol Biofuels 10:121 (2017) doi:10.1186/s13068-017-0810-4
* de O G Silva C et al. Polyphenol Oxidase Activity on Guaiacyl and Syringyl Lignin Units. Angew Chem Int Ed Engl 63:e202409324 (2024) doi:10.1002/anie.202409324
